MNXR122080: RXN-7894.c

Reaction: 5,6-epoxy-3-hydroxy-9-apo-beta-caroten-9-one + 3,5-dihydroxy-6,7-didehydro-12'-apo-beta-caroten-12'-al = 9'-cis-neoxanthin + O2
Mass and charge balanced.
Compounds:
- 5,6-epoxy-3-hydroxy-9-apo-beta-caroten-9-one (MNXM102752; metacycM:CPD-7203), C13H20O3, charge 0, SMILES CC(=O)/C=C/C12OC1(C)CC(O)CC2(C)C
- 3,5-dihydroxy-6,7-didehydro-12'-apo-beta-caroten-12'-al (MNXM9961; metacycM:CPD-7198), C27H36O3, charge 0, SMILES C/C(C=C=C1C(C)(C)CC(O)CC1(C)O)=C\C=C\C(C)=C\C=C\C=C(C)\C=C\C=O
- 9'-cis-neoxanthin (MNXM1371445; chebi:35306), C40H56O4, charge 0, SMILES CC(=C/C=C/C(C)=C/C=C/C=C(C)/C=C/C=C(\C)C=C=C1C(C)(C)C[C@H](O)C[C@@]1(C)O)/C=C/[C@@]12O[C@]1(C)C[C@@H](O)CC2(C)C
- O2 (MNXM735438; chebi:15379), O2, charge 0, SMILES O=O
EC numbers: 1.13.11.71 (carotenoid-9',10'-cleaving dioxygenase); 1.14.99.-

The same reaction in each source database:
- MetaCyc RXN-7894: 9'-cis-neoxanthin + dioxygen => 5,6-epoxy-3-hydroxy-9-apo-beta-caroten-9-one + 3,5-dihydroxy-6,7-didehydro-12'-apo-beta-caroten-12'-al
- ModelSEED rxn24503 (RXN-7894.c): O2 + 9'-cis-Neoxanthin = 3,5-dihydroxy-6,7-didehydro-12'-apo-beta-caroten-12'-al + 5,6-epoxy-3-hydroxy-9-apo-beta-caroten-9-one
